Organism: Escherichia coli K-12 MG1655
EC: 2.7.7.108
General function: RNA processing and modification
Specific function: Probable adenylyltransferase that mediates the addition of adenosine 5'-monophosphate (AMP) to specific residues of target proteins. Involved in cell filamentation induced by cyclic AMP. May have some role in cell division

## Reactions
Adenosine triphosphate + [protein] => Pyrophosphate + [protein]-AMP

## Metabolites
Adenosine triphosphate; Pyrophosphate

## References
PMID 9278503, PMID 2007139, PMID 16738553, PMID 2546924, PMID 2403545, PMID 7549107

Protein: Probable adenosine monophosphate-protein transferase fic (fic, b3361, UniProt P20605); also called Cell filamentation protein fic